MNXR203914: reaction in the MetaNetX namespace

Reaction: 2-O-Methyl-L-fucose (MNXM1364277) [side 1] = 2-O-Methyl-L-fucose (MNXM1364277) [side 2]
Mass and charge balanced. Transport between compartments.
Compounds:
- 2-O-Methyl-L-fucose (MNXM1364277; hmdb:HMDB0033789), C7H14O5, charge 0, SMILES CO[C@H]1[C@H](O)[C@H](O)[C@H](C)O[C@H]1O

The same reaction in each source database:
- VMH 2OMFUCtex: 2-o-methylfucose (rare sugar in rhamnogalacturonan II) [extracellular] => 2-o-methylfucose (rare sugar in rhamnogalacturonan II) [periplasm]
